Phosphatidylethanolamine Biosynthesis PE(9M5/13D5) (SMP0030396, PW031278)

Organism: Homo sapiens
Category: Metabolite Pathway / Metabolic

Steps
1. PC(9M5/13D5) + L-Serine => PS(9M5/13D5) + Choline; catalysed by Phosphatidylserine synthase 1 (PTDSS1); EC 2.7.8.-
2. PS(9M5/13D5) => PE(9M5/13D5) + Carbon dioxide; catalysed by Phosphatidylserine decarboxylase proenzyme (PISD)
3. Ethanolamine + Adenosine triphosphate => Adenosine diphosphate + Hydrogen Ion + O-Phosphoethanolamine; catalysed by Choline kinase alpha (CHKA); EC 2.7.1.82
4. Cytidine triphosphate + O-Phosphoethanolamine => CDP-Ethanolamine + Pyrophosphate; catalysed by Ethanolamine-phosphate cytidylyltransferase (PCYT2); EC 2.7.7.14
5. DG(9M5/13D5/0:0) + CDP-Ethanolamine => Cytidine monophosphate + PE(9M5/13D5); catalysed by Choline/ethanolaminephosphotransferase 1 (CEPT1)

Linked pathways
Phosphatidylcholine Biosynthesis via PC(9M5/13D5)

Proteins
Phosphatidylserine synthase 1 (PTDSS1, P48651); Phosphatidylserine decarboxylase proenzyme (PISD, Q9UG56); Ethanolamine-phosphate cytidylyltransferase (PCYT2, Q99447); Choline/ethanolaminephosphotransferase 1 (CEPT1, Q9Y6K0); Choline kinase alpha (CHKA, P35790)

Metabolites
Adenosine diphosphate; Adenosine triphosphate; CDP-Ethanolamine; Carbon dioxide; Choline; Cytidine monophosphate; Cytidine triphosphate; DG(9M5/13D5/0:0); Ethanolamine; Hydrogen Ion; L-Serine; O-Phosphoethanolamine; PC(9M5/13D5); PE(9M5/13D5); PS(9M5/13D5); Pyrophosphate

Summary
Phosphatidylethanolamines (PE) are a class of phospholipids that incorporate a phosphoric acid headgroup into a diacylglycerol backbone. They are the second most abundant phospholipid in eukaryotic cell membranes, and contrary to phosphatidylcholine, it is concentrated with phosphatidylserine in the cell membrane's inner leaflet. In Homo sapiens, there exist two phosphatidylethanolamine biosynthesis pathways. In the visualization, all enzymes that are dark green in colour are membrane-localized. The first pathway synthesizes phosphatidylethanolamine from ethanolamine via the Kennedy pathway. First, the cytosol-localized enzyme choline/ethanolamine kinase catalyzes the conversion of choline into phosphocholine. Second, choline-phosphate cytidylyltransferase, localized to the endoplasmic reticulum membrane, catalyzes the conversion of phosphocholine to CDP-choline. Last, choline/ethanolaminephosphotransferase catalyzes phosphatidylcholine biosynthesis from CDP-choline. It requires either magnesium or manganese ions as cofactors. Phosphatidylethanolamine is also synthesized from phosphatidylserine at the mitochondrial inner membrane by phosphatidylserine decarboxylase. Phosphatidylserine, itself, is synthesized using a base-exchange reaction with phosphatidylcholine. This reaction is catalyzed by phosphatidylserine synthase which is located in the endoplasmic reticulum membrane.

References
PMID 22791820, PMID 10893425, PMID 19915674, PMID 1618328, PMID 16554811, PMID 15489334, PMID 9083101, PMID 14702039